Operon: rep
Species: Escherichia coli K-12 MG1655
Database: RegulonDB 14.5
Location: 3960677-3962698, forward strand
Promoter sequences: the transcription start is the capital letter

Genes in order:
1. rep (b3778): ATP-dependent DNA helicase Rep

Transcription units:
- rep, from promoter repp (sigma70), start -30 from rep, sequence cagccaaccggttagcggcttacacgcggtcacattcaaatgcgattctgctacaatcctCcccccgttcgaagattgagc. Weak evidence, PMID 2999067.
